One subsystem of Published model iMO1056, a genome-scale metabolic model of Pseudomonas aeruginosa PAO1: 2 reactions and 2 genes.
The model file names no subsystems; reactions are grouped by the subsystem or pathway that their identifiers have in BiGG, VMH, KEGG or MetaCyc, so a group may be only a fragment of its pathway.

1. L-Tryptophan:oxygen 2,3-oxidoreductase (decyclizing), EC 1.13.11.11, 1.13.11.52
   O2 + L-Tryptophan => L-Formylkynurenine + H+  (cytosol)
   Genes: kynA

2. N-Formyl-L-kynurenine amidohydrolase, EC 3.5.1.9
   L-Formylkynurenine + H2O => Formate + H+ + L-Kynurenine  (cytosol)
   Genes: kynB

Genes: kynB, kynA

Subsystem: Tryptophan metabolism